Source: MetaCyc pathway diagram

Processes:
1. H+ + acetyl-CoA + CO2 + 2 a reduced ferredoxin [iron-sulfur] cluster <=> 2 an oxidized ferredoxin [iron-sulfur] cluster + coenzyme A + pyruvate
   catalysed by: pyruvate:ferredoxin oxidoreductase (β subunit, α subunit) (needs or is activated by a [4Fe-4S] iron-sulfur cluster, thiamine diphosphate) (inhibited by coenzyme A); pyruvate synthase; pyruvate-ferredoxin oxidoreductase; pyruvate:ferredoxin oxidoreductase (PorE, PorA, PorB, PorD, PorG); Cre11.g473950.t1.1; pyruvate synthase (PorA, PorB, PorC, PorD); pyruvate synthase (PorA, PorC, PorB, PorD); pyruvate decarboxylase / pyruvate ferredoxin oxidoreductase (PorA, PorD, PorB, PorG); PfoA (needs or is activated by thiamine diphosphate) (inhibited by coenzyme A); PfoA (needs or is activated by a [4Fe-4S] iron-sulfur cluster, thiamine diphosphate) (inhibited by acetyl-CoA); pyruvate:ferredoxin oxidoreductase (PorC, PorB, PorD, PorA) (needs or is activated by a [4Fe-4S] iron-sulfur cluster, thiamine diphosphate, a [2Fe-2S] iron-sulfur cluster) (inhibited by nitrite); pyruvate:ferredoxin oxidoreductase; OFOR (2-oxoacid:ferredoxin oxidoreductase α subunit, 2-oxoacid:ferredoxin oxidoreductase β subunit)
2. pyruvate + hydrogencarbonate + ATP => ADP + H+ + oxaloacetate + phosphate
   catalysed by: PCB [mitochondrion]; Pyc; pyruvate carboxylase (PicB, PicA); Pyc (needs or is activated by Mn2+, biotin, Co2+, Mg2+, acetyl-CoA) (inhibited by asp); pyruvate carboxylase (PycA, PycB) (needs or is activated by biotin, Mg2+) (inhibited by 2-oxoglutarate, ADP)
3. NADH + oxaloacetate + H+ <=> (S)-malate + NAD+
   catalysed by: malate dehydrogenase [mitochondrion]; cytosolic malate dehydrogenase; malate dehydrogenase; malate dehydrogenase (NAD) [chloroplast]; Mdh; mitochondrial malate dehydrogenase [mitochondrial matrix]; malate dehydrogenase (NAD)
4. (S)-malate <=> H2O + fumarate
   catalysed by: FumC (inhibited by citrate, tungstate); fumarase (inhibited by meso-tartrate [mitochondrial matrix], NAD+ [mitochondrial matrix], ATP [mitochondrial matrix]); fumarate hydratase; FumC; fumarase; FumE; FumD; FumB (inhibited by superoxide); FumA (needs or is activated by a [4Fe-4S] iron-sulfur cluster) (inhibited by Zn2+, Cd2+, Hg2+, Ag+, 2-hydroxy-3-nitropropionate, superoxide)
5. fumarate + MQH2 <=> succinate + MQ
   catalysed by: fumarate reductase; FRD (FrdD, FrdB, FrdC, FrdA) (needs or is activated by a [3Fe-4S] iron-sulfur cluster [plasma membrane], a [4Fe-4S] iron-sulfur cluster [plasma membrane], FAD [plasma membrane], a [2Fe-2S] iron-sulfur cluster [plasma membrane]) (inhibited by oxaloacetate [plasma membrane], a ubiquinol analogue [plasma membrane], pentachlorophenol [plasma membrane], 2-n-heptyl-4-hydroxyquinoline-N-oxide [plasma membrane], a 2-alkyl-dinitrophenol derivative [plasma membrane], malonate [plasma membrane]); fumarate reductase (FrdB, FrdA, FrdC)
6. coenzyme A + succinate + ATP <=> phosphate + succinyl-CoA + ADP
   catalysed by: Succinyl-CoA ligase [ADP-forming] (SucD, SucC); succinate-CoA ligase; succinyl-CoA synthetase; (ADP-forming) succinyl-CoA ligase ((ADP-forming) succinyl-CoA ligase beta subunit, succinyl-CoA ligase alpha subunit); succinyl-CoA synthetase (SucD, SucC); succinyl-CoA synthetase [mitochondrion]; succinyl-CoA synthetase (succinyl-CoA synthetase β subunit, succinyl-CoA synthetase α subunit); succinyl-CoA synthetase (succinyl-CoA synthetase α-2 subunit, succinyl-CoA synthetase β subunit); succinyl-CoA synthetase (SucD, SucC) (needs or is activated by Mg2+, ADP)
7. H+ + succinyl-CoA + 2 a reduced ferredoxin [iron-sulfur] cluster + CO2 <=> coenzyme A + 2 an oxidized ferredoxin [iron-sulfur] cluster + 2-oxoglutarate
   catalysed by: 2-oxoglutarate synthase (OorA, OorD, OorC, OorB); 2-oxoglutarate:ferredoxin oxidoreductase (KorA, KorB); 2-oxoglutarate synthase (KorB, KorA, KorD, KorG); OGOR (KorB, KorA); 2-oxoglutarate synthase (α subunit, β subunit) (needs or is activated by a [4Fe-4S] iron-sulfur cluster, thiamine diphosphate) (inhibited by coenzyme A); OFOR (2-oxoacid:ferredoxin oxidoreductase α subunit, 2-oxoacid:ferredoxin oxidoreductase β subunit)

The pathway described above is: incomplete reductive TCA cycle

Identifier: P42-PWY
